starch degradation locus of Escherichia coli (PUL0351)
======================================================

Experimentally studied polysaccharide utilization locus (dbCAN-PUL).
Substrate: starch
Direction: degradation
Organism: Escherichia coli
Genome: X81461.2, 3171-8055
Loci: cscRAKB
Evidence: enzyme activity assay
PMID: 1435727
CAZyme families: GH32
Paper: Characterization of a chromosomally encoded, non-PTS metabolic pathway for sucrose utilization in Escherichia coli EC3132. 1435727, Mol Gen Genet. 1992 Oct;235(1):22-32. doi: 10.1007/BF00286177.

A wild-type isolate, EC3132, of Escherichia coli, that is able to grow on sucrose was isolated and its csc genes (mnemonic for chromosomally coded sucrose genes) transferred to strains of E. coli K12. EC3132 and all sucrose-positive exconjugants and transductants invariably showed a D-serine deaminase (Dsd)-negative phenotype. The csc locus maps adjacent to dsdA, the structural gene for the D-serine deaminase, and contains an inducible regulon, controlled by a sucrose-specific repressor CscR, together with structural genes for a sucrose hydrolase (invertase) CscA, for a D-fructokinase CscK, and for a transport system CscB. Based on DNA sequencing studies, this last codes for a hydrophobic protein of 415 amino acids. CscB is closely related to the beta-galactoside transport system LacY (31.2% identical residues) and a raffinose transport system RafB (32.3% identical residues) of the enteric bacteria, both of the proton symport type. A two-dimensional model common to the three transport proteins, which is based on the integrated consensus sequence, will be discussed.

Genes in order:

cscB, 1-1248 (-): transporter, TC 2.A.1.5.3
cscK, 1310-2233 (-): signal transduction protein, PfkB
cscA, 2449-3882 (+): CAZyme, GH32
cscR, 3890-4885 (-): transcription factor, LacI,DBD-SUPERFAMILY + 0036955